Equation: salicylate + NADH + O2 + H(+) = 2,5-dihydroxybenzoate + NAD(+) + H2O
Left side:
- salicylate: CHEBI:30762; formula C7H5O3, charge -1; SMILES O=C([O-])c1ccccc1O
- NADH [NADH(2−)]: CHEBI:57945; formula C21H27N7O14P2, charge -2; SMILES NC(=O)C1=CN([C@@H]2O[C@H](COP(=O)([O-])OP(=O)([O-])OC[C@H]3O[C@@H](n4cnc5c(N)ncnc54)[C@H](O)[C@@H]3O)[C@@H](O)[C@H]2O)C=CC1
- O2 [dioxygen]: CHEBI:15379; formula O2, charge 0; SMILES O=O
- H(+) [hydron]: CHEBI:15378; formula H, charge 1; SMILES [H+]
Right side:
- 2,5-dihydroxybenzoate: CHEBI:58044; formula C7H5O4, charge -1; SMILES O=C([O-])c1cc(O)ccc1O
- NAD(+) [NAD(1−)]: CHEBI:57540; formula C21H26N7O14P2, charge -1; SMILES NC(=O)c1ccc[n+]([C@@H]2O[C@H](COP(=O)([O-])OP(=O)([O-])OC[C@H]3O[C@@H](n4cnc5c(N)ncnc54)[C@H](O)[C@@H]3O)[C@@H](O)[C@H]2O)c1
- H2O [water]: CHEBI:15377; formula H2O, charge 0; SMILES O
Reaction SMILES (left to right): O=C([O-])C1=C(O)C=CC=C1.NC(=O)C1=CN([C@@H]2O[C@H](COP(=O)([O-])OP(=O)([O-])OC[C@H]3O[C@@H](N4C=NC5=C4N=CN=C5N)[C@H](O)[C@@H]3O)[C@@H](O)[C@H]2O)C=CC1.O=O.[H+]>>O=C([O-])C1=C(O)C=CC(O)=C1.NC(=O)C1=CC=C[N+]([C@@H]2O[C@H](COP(=O)([O-])OP(=O)([O-])OC[C@H]3O[C@@H](N4C=NC5=C4N=CN=C5N)[C@H](O)[C@@H]3O)[C@@H](O)[C@H]2O)=C1.[H]O[H]
Status: approved, chemically balanced.

Enzymes curated in Swiss-Prot (2 proteins, 1 organisms):
- Ralstonia sp: nagG (O52379; experimental; PMID:11872705); nagH (O52380; experimental; PMID:11872705)

Literature: PMID:9573207

Enzyme classification: EC 1.14.13.172, salicylate 5-hydroxylase
Gene Ontology function: GO:0034785 salicylate 5-hydroxylase (NADH) activity
Cross-references: MetaCyc RXN-10446; KEGG R07709
Rhea entry RHEA:35307.
